# SEC15B
Organism: Arabidopsis thaliana
Protein name: Exocyst complex component SEC15B

Receptors in cell-cell communication lists:
- BON3 (Protein BONZAI 3): listed by PlantPhoneDB; from STRING
- PIP1B: listed by PlantPhoneDB; from BIOGRID
- RAB8: listed by PlantPhoneDB; from STRING
- RAB8C: listed by PlantPhoneDB; from STRING
- RABE1c: listed by PlantPhoneDB; from STRING
- RABE1e: listed by PlantPhoneDB; from STRING
- SYP121 (Syntaxin-121): listed by PlantPhoneDB; from STRING